Organism: Homo sapiens

Complexes listed under this subunit:
1. [this subunit] x8 [PDB; PDB:4gtu]

Subunit: GSTM4